A biochemical reaction

## Equation
Protein N6-methyl-L-lysine + 2-Oxoglutarate + Oxygen <=> Protein lysine + Succinate + Formaldehyde + CO2

## Compounds
  Oxygen (C00007, O2)
  CO2 (C00011, CO2)
  2-Oxoglutarate (C00026, C5H6O5)
  Succinate (C00042, C4H6O4)
  Formaldehyde (C00067, CH2O)
  Protein lysine (C02188, C7H13N3O2R2)
  Protein N6-methyl-L-lysine (C05544, C8H15N3O2R2)

## Substrate-product pairs
  Protein lysine / Protein N6-methyl-L-lysine (RC00060)
  Formaldehyde / Protein N6-methyl-L-lysine (RC00557)

Name of this reaction: protein-N6-methyl-L-lysine,2-oxoglutarate:oxygen oxidoreductase
KEGG reaction R09511

## Enzymes
  [histone H3]-dimethyl-L-lysine36 demethylase (EC 1.14.11.27)
  [histone H3]-dimethyl-L-lysine9 demethylase (EC 1.14.11.65)
  [histone H3]-trimethyl-L-lysine4 demethylase (EC 1.14.11.67)

## Comment
  the second step of two-step reaction (see R10056, R09510+R09511)
  the last step of three-step reaction (see R12461, R12460+R09510+R09511)

## Cross-references
  RHEA: 60927
